Reaction: 1,2-Diacyl-sn-glycerol(22:6(4Z,7Z,10Z,13Z,16Z,19Z)/18:3(9Z,12Z,15Z)) (MNXM1091582) + phosphate (MNXM9) = 1-4,7,10,13,16,19-docosahexaenoyl-2-9,12,15-octadecatrienoyl-sn-glycerol-3-phosphate (MNXM1093589) + H2O (WATER)
Not balanced or not checked.
Compounds:
- 1,2-Diacyl-sn-glycerol(22:6(4Z,7Z,10Z,13Z,16Z,19Z)/18:3(9Z,12Z,15Z)) (MNXM1091582; biggM:12dgr226n3183n3)
- phosphate (MNXM9; chebi:43474), HO4P, charge -2, SMILES [H]OP(=O)([O-])[O-]
- 1-4,7,10,13,16,19-docosahexaenoyl-2-9,12,15-octadecatrienoyl-sn-glycerol-3-phosphate (MNXM1093589; biggM:pa226n3183n3)
- H2O (WATER; mnx:WATER), H2O, charge 0, SMILES [H]O[H]

The same reaction in each source database:
- BiGG: Phosphate + 1,2-Diacyl-sn-glycerol(22:6(4Z,7Z,10Z,13Z,16Z,19Z)/18:3(9Z,12Z,15Z)) = H2O H2O + 1-4,7,10,13,16,19-docosahexaenoyl-2-9,12,15-octadecatrienoyl-sn-glycerol-3-phosphate

Names: Phosphatidate phosphatase(22:6(4Z,7Z,10Z,13Z,16Z,19Z)/18:3(9Z,12Z,15Z))

Source identifiers: BiGG PAPA_DHA_ALNA_c
MetaNetX MNXR160227
